Protein: SPTLC1 (serine palmitoyltransferase long chain base subunit 1)
Species: Homo sapiens
Database: PhosphoSitePlus regulatory sites
Protein type: EC 2.3.1.50; Lipid Metabolism - sphingolipid; Membrane protein, integral; Transferase
UniProt: O15269

Modified sites with a known effect (1):
- Y164 phosphorylation: KTEEAIIySYGFATI | domain Aminotran_1_2 | function: intracellular localization; enzymatic activity, inhibited | process: apoptosis, inhibited | PMID 23629659
